Aryl hydrocarbon receptor (AHR, UniProt P35869)

Organism: Homo sapiens

Function:
Ligand-activated transcriptional activator. Binds to the XRE promoter region of genes it activates. Activates the expression of multiple phase I and II xenobiotic chemical metabolizing enzyme genes (such as the CYP1A1 gene). Mediates biochemical and toxic effects of halogenated aromatic hydrocarbons. Involved in cell-cycle regulation. Likely to play an important role in the development and maturation of many tissues. Regulates the circadian clock by inhibiting the basal and circadian expression of the core circadian component PER1. Inhibits PER1 by repressing the CLOCK-ARNTL/BMAL1 heterodimer mediated transcriptional activation of PER1.

Reactions it takes part in:
Aryl hydrocarbon receptor + Heat shock protein HSP 90-alpha + 2,3,7,8-tetrachlorodibenzo-p-dioxin => AHR-complex-ligand